Set: LEAF_LAMINA_VEIN
Species: Arabidopsis thaliana
Database: PlantGSEA
Description: PO:0020138 leaf lamina vein
Authors: TAIR workers
Collection: PO

Genes (24):
ACS4 AKN2 APK APK3 APK4 AT3G15356 CPR1 CUL1 GLU1 KCO1 NRP1 PHT4;5 PTB1 PTB2 RSH1 RSH3 SOFL1 SOFL2 SPX1 SPX3 SUS1 TRN1 TRN2 YSL1
